Organism: Panax ginseng (Korean ginseng)

Sub-pathway: lanosterol from farnesyl diphosphate
Step 1 of 3: Squalene synthase 1, gene SS1, UniProt O48666, EC 2.5.1.21
  2 (2E,6E)-farnesyl diphosphate + NADH + H(+) => squalene + 2 diphosphate + NAD(+) [RHEA:32299] PMID:29509695
  2 (2E,6E)-farnesyl diphosphate + NADPH + H(+) => squalene + 2 diphosphate + NADP(+) [RHEA:32295] PMID:29509695
  Cofactors: Mg(2+), Mn(2+)
  Location: Endoplasmic reticulum membrane; Multi-pass membrane protein
  Function: Component of the triterpene saponins (e.g. ginsenosides or panaxosides) and phytosterols biosynthetic pathways (PubMed:15356323, PubMed:27746309, PubMed:29378087). Catalyzes the biosynthesis of squalene (PubMed:15356323).
  Evidence for the pathway: by similarity
Step 1 of 3: Squalene synthase 10, gene SS10, UniProt A0A1P7Y0A2, EC 2.5.1.21
  2 (2E,6E)-farnesyl diphosphate + NADH + H(+) => squalene + 2 diphosphate + NAD(+) [RHEA:32299]
  2 (2E,6E)-farnesyl diphosphate + NADPH + H(+) => squalene + 2 diphosphate + NADP(+) [RHEA:32295]
  Cofactors: Mg(2+), Mn(2+)
  Location: Endoplasmic reticulum membrane; Multi-pass membrane protein
  Function: Component of the triterpene saponins (e.g. ginsenosides or panaxosides) and phytosterols biosynthetic pathways (PubMed:29378087). Catalyzes the biosynthesis of squalene (By similarity).
  Evidence for the pathway: by similarity
Step 1 of 3: Squalene synthase 11, gene SS11, UniProt A0A1P7Y0D4, EC 2.5.1.21
  2 (2E,6E)-farnesyl diphosphate + NADH + H(+) => squalene + 2 diphosphate + NAD(+) [RHEA:32299]
  2 (2E,6E)-farnesyl diphosphate + NADPH + H(+) => squalene + 2 diphosphate + NADP(+) [RHEA:32295]
  Cofactors: Mg(2+), Mn(2+)
  Location: Endoplasmic reticulum membrane; Multi-pass membrane protein
  Evidence for the pathway: by similarity
Step 1 of 3: Squalene synthase 12, gene SS12, UniProt A0A1P7Y0A8, EC 2.5.1.21
  2 (2E,6E)-farnesyl diphosphate + NADH + H(+) => squalene + 2 diphosphate + NAD(+) [RHEA:32299]
  2 (2E,6E)-farnesyl diphosphate + NADPH + H(+) => squalene + 2 diphosphate + NADP(+) [RHEA:32295]
  Cofactors: Mg(2+), Mn(2+)
  Location: Endoplasmic reticulum membrane; Multi-pass membrane protein
  Evidence for the pathway: by similarity
Step 1 of 3: Squalene synthase 13, gene SS13, UniProt A0A1P7Y0D0, EC 2.5.1.21
  2 (2E,6E)-farnesyl diphosphate + NADH + H(+) => squalene + 2 diphosphate + NAD(+) [RHEA:32299]
  2 (2E,6E)-farnesyl diphosphate + NADPH + H(+) => squalene + 2 diphosphate + NADP(+) [RHEA:32295]
  Cofactors: Mg(2+), Mn(2+)
  Location: Endoplasmic reticulum membrane; Multi-pass membrane protein
  Evidence for the pathway: by similarity
Step 1 of 3: Squalene synthase 2, gene SS2, UniProt C9E894, EC 2.5.1.21
  2 (2E,6E)-farnesyl diphosphate + NADH + H(+) => squalene + 2 diphosphate + NAD(+) [RHEA:32299] PMID:29509695
  2 (2E,6E)-farnesyl diphosphate + NADPH + H(+) => squalene + 2 diphosphate + NADP(+) [RHEA:32295] PMID:29509695
  Cofactors: Mg(2+), Mn(2+)
  Location: Endoplasmic reticulum membrane; Multi-pass membrane protein
  Evidence for the pathway: by similarity
Step 1 of 3: Squalene synthase 3, gene SS3, UniProt D2K762, EC 2.5.1.21
  2 (2E,6E)-farnesyl diphosphate + NADH + H(+) => squalene + 2 diphosphate + NAD(+) [RHEA:32299] PMID:29509695
  2 (2E,6E)-farnesyl diphosphate + NADPH + H(+) => squalene + 2 diphosphate + NADP(+) [RHEA:32295] PMID:29509695
  Cofactors: Mg(2+), Mn(2+)
  Location: Endoplasmic reticulum membrane; Multi-pass membrane protein
  Evidence for the pathway: by similarity
Step 1 of 3: Squalene synthase 8, gene SS8, UniProt A0A1P7Y0C9, EC 2.5.1.21
  2 (2E,6E)-farnesyl diphosphate + NADH + H(+) => squalene + 2 diphosphate + NAD(+) [RHEA:32299]
  2 (2E,6E)-farnesyl diphosphate + NADPH + H(+) => squalene + 2 diphosphate + NADP(+) [RHEA:32295]
  Cofactors: Mg(2+), Mn(2+)
  Location: Endoplasmic reticulum
  Evidence for the pathway: by similarity
Step 2 of 3: Squalene monooxygenase SE1, gene SQE1, UniProt O48651, EC 1.14.14.17
  squalene + reduced [NADPH--hemoprotein reductase] + O2 => (S)-2,3-epoxysqualene + oxidized [NADPH--hemoprotein reductase] + H2O + H(+) [RHEA:25282] PMID:29509695
  Cofactors: FAD
  Location: Microsome membrane; Multi-pass membrane protein. Endoplasmic reticulum membrane; Multi-pass membrane protein
  Function: Component of the triterpene saponins (e.g. ginsenosides or panaxosides) and phytosterols biosynthetic pathways (PubMed:19857882, PubMed:27746309, PubMed:29378087). Catalyzes the first oxygenation step in sterol biosynthesis and is suggested to be one of the rate-limiting enzymes in this pathway (By similarity).
Step 2 of 3: Squalene monooxygenase SE2, gene SQE2, UniProt B7TWW5, EC 1.14.14.17
  squalene + reduced [NADPH--hemoprotein reductase] + O2 => (S)-2,3-epoxysqualene + oxidized [NADPH--hemoprotein reductase] + H2O + H(+) [RHEA:25282] PMID:29509695
  Cofactors: FAD
  Location: Membrane; Multi-pass membrane protein
  Function: Component of the triterpene saponins (e.g. ginsenosides or panaxosides) and phytosterols biosynthetic pathways (PubMed:19857882, PubMed:29378087). Catalyzes the first oxygenation step in sterol biosynthesis and is suggested to be one of the rate-limiting enzymes in this pathway (By similarity).

Pathway: lanosterol biosynthesis (terpene metabolism) in Panax ginseng (Korean ginseng).
